Relations of Homo sapiens PLPP7 in Comparative Toxicogenomics Database, through Pathway Commons
Pathway Commons computed the links between genes from records about chemicals. Many just mean that two genes share a chemical or a treatment in the cited papers.

PLPP7 has its expression controlled by NOG [PMID 27188386].
PLPP7 is affected by 2-methylcholine [PMID 21179406]; Aflatoxin B2 alpha [PMID 30157460]; FR900359 [PMID 37730182]; N-methyl-4-phenylpyridinium [PMID 24810058]; aristolochic acid A [PMID 33212167]; benzo[a]pyrene [PMID 27901495]; bis(2-ethylhexyl) phthalate [PMID 31163220]; butanal [PMID 26079696]; caffeine [PMID 35688186]; dorsomorphin [PMID 27188386]; propanal [PMID 26079696]; silicon dioxide [PMID 25895662]; sunitinib [PMID 31533062]; triclosan [PMID 30510588]; valproic acid [PMID 25979313, 26272509, 27188386, 28001369, 29154799].